Curated chemical-gene interactions, Comparative Toxicogenomics Database
Organism: organism not stated

The compound results in decreased activity of protein:
- DBH (PMID 413140)

Compound: Bis(4-Methyl-1-Homopiperazinylthiocarbonyl)disulfide (MeSH D005406)
